L-threonine biosynthesis in Methylobacterium nodulans (strain LMG 21967 / CNCM I-2342 / ORS 2060)

Class: Amino-acid biosynthesis

Sub-pathway: L-threonine from L-aspartate
Step 4 of 5: Homoserine kinase, gene thrB (Mnod_7259), UniProt B8ILM3, EC 2.7.1.39
  L-homoserine + ATP = O-phospho-L-homoserine + ADP + H(+) [RHEA:13985]
  Evidence for the pathway: by sequence model
